Tetrahydrofolate interconversion in Clostridium botulinum (strain Hall / ATCC 3502 / NCTC 13319 / Type A)

Class: One-carbon metabolism

Member: Formate--tetrahydrofolate ligase, gene fhs (CBO3523), UniProt A5I7P9, EC 6.3.4.3
  (6S)-5,6,7,8-tetrahydrofolate + formate + ATP = (6R)-10-formyltetrahydrofolate + ADP + phosphate [RHEA:20221]
  Evidence for the pathway: by sequence model
Member: Bifunctional protein FolD, gene folD (CBO1172), UniProt A5I112, EC 1.5.1.5, 3.5.4.9
  (6R)-5,10-methylene-5,6,7,8-tetrahydrofolate + NADP(+) = (6R)-5,10-methenyltetrahydrofolate + NADPH [RHEA:22812]
  (6R)-5,10-methenyltetrahydrofolate + H2O = (6R)-10-formyltetrahydrofolate + H(+) [RHEA:23700]
  Function: Catalyzes the oxidation of 5,10-methylenetetrahydrofolate to 5,10-methenyltetrahydrofolate and then the hydrolysis of 5,10-methenyltetrahydrofolate to 10-formyltetrahydrofolate.
  Evidence for the pathway: by sequence model
Member: Serine hydroxymethyltransferase, gene glyA (CBO2595), UniProt A5I526, EC 2.1.2.1
  (6R)-5,10-methylene-5,6,7,8-tetrahydrofolate + glycine + H2O = (6S)-5,6,7,8-tetrahydrofolate + L-serine [RHEA:15481]
  Cofactors: pyridoxal 5'-phosphate
  Location: Cytoplasm
  Function: Catalyzes the reversible interconversion of serine and glycine with tetrahydrofolate (THF) serving as the one-carbon carrier. This reaction serves as the major source of one-carbon groups required for the biosynthesis of purines, thymidylate, methionine, and other important biomolecules. Also exhibits THF-independent aldolase activity toward beta-hydroxyamino acids, producing glycine and aldehydes, via a retro-aldol mechanism.
  Evidence for the pathway: by sequence model
